Possible Homo sapiens genes, matched automatically to the figure's text: RTKN, S100B, S100A12, AGER, ERBB4, HMGB1, DIAPH2, DIAPH1, RHOA, PFN3, STAT6, RELA, PFN1, RHOC, SSH2, CFL1, PFN2, VASP, ACTB, SSH3, ACTA1, SSH1, DAAM1, LIMK1, PKD2

Caption: Graph representing the interaction network of Diaph1 with proteins involved in cytoskeletal dynamics. Formin, Diaph1, is responsible for the polymerization and depolymerization of actin. It interacts with PFN1 and CFL1. Interactions between these molecules engage RhoA to interact with RAGE. Moreover, the cross-talk between RAGE and Diaph1 may play a crucial role in the remodeling of the actin cytoskeleton during the progression of EC. AGER (the gene encoding RAGE), Diaph1, PFN1, CFL1, and RhoA are connected in one network. The network consists of 25 genes (official symbol). STAT6 belongs to the STAT family. The STAT pathway may be dependent on the proper function of the actin cytoskeleton. The server additionally adds genes based on known interactions. Additional genes are represented by gray, unstriped circles (https://genemania.org/) [24]. The colors of the line suggest the type of interaction, that is, red—physical interactions; purple—co-expression; orange—predicted; blue—co-localization; light blue—pathway; green—genetic interactions; olive—shared protein domains. Limited to Homo sapiens. Abbreviations: S100A12—S100 calcium-binding protein A12; AGER—the gene encoding RAGE; S100B—S100 calcium-binding protein B; Diaph1—diaphanous-related formin 1; Diaph2—diaphanous-related formin 2; PFN1—profilin 1; PFN3—profilin 3; PFN2—profilin 2; HMGB1—high-mobility group box 1; ERBB4—Erb-b2 receptor tyrosine kinase 4; RELA—RELA proto-oncogene, NFKB subunit; STAT6—signal transducer and activator of transcription 6; RTKN—rhotekin; RHOA—ras homolog family member A; PKD2—polycystin 2; SSH2—slingshot protein phosphatase 2; CFL1—cofilin 1; ACTB—actin beta; SSH1—slingshot protein phosphatase 1; RHOC—ras homolog family member C; SSH3—slingshot protein phosphatase 3; VASP—vasodilator stimulated phosphoprotein; LIMK1—LIM domain kinase 1; ACTA1—actin alpha 1; DAAM1—dishevelled associated activator of morphogenesis 1. N/A—not applicable. See File S3. The interaction network using GeneMANIA was created in the publication by Zglejc-Waszak et al. [8]. These are not the same interaction networks as in the previous publication [8]. The similarity may result from the databases used by the GeneMANIA server
Paper: Role of Receptor for Advanced Glycation End-Products in Endometrial Cancer: A Review. Kamila Zglejc-Waszak, et al. Cancers (Basel). 2024 Sep;16(18). PMC11430655, F4
Pathway figure: Graph representing the interaction network of Diaph1 with proteins involved in cytoskeletal dynamics
